Organism: Porphyromonas gingivalis (strain ATCC 33277 / DSM 20709 / CIP 103683 / JCM 12257 / NCTC 11834 / 2561)

Sub-pathway: biotin from 7,8-diaminononanoate
Step 2 of 2: Biotin synthase, gene bioB (PGN_0134), UniProt B2RH08, EC 2.8.1.6
  (4R,5S)-dethiobiotin + (sulfur carrier)-SH + 2 reduced [2Fe-2S]-[ferredoxin] + 2 S-adenosyl-L-methionine = (sulfur carrier)-H + biotin + 2 5'-deoxyadenosine + 2 L-methionine + 2 oxidized [2Fe-2S]-[ferredoxin] [RHEA:22060]
  Cofactors: [4Fe-4S] cluster, [2Fe-2S] cluster
  Evidence for the pathway: by sequence model

Pathway: biotin biosynthesis (cofactor biosynthesis) in Porphyromonas gingivalis (strain ATCC 33277 / DSM 20709 / CIP 103683 / JCM 12257 / NCTC 11834 / 2561).
